Pathway figure: Novel Azaphilone Muyophilone A From the Endophytic Fungus Muyocopron laterale 0307-2
Paper: A Novel Azaphilone Muyophilone A From the Endophytic Fungus Muyocopron laterale 0307-2. Chao Yuan, et al. Front Chem. 2021;9:734822. PMC8417894, SF2

Caption: The Proposed Biosynthetic Pathway of Compounds 1–3.
